MNXR195712: reaction in the MetaNetX namespace

Reaction: 2-methylbut-2-enoyl-coenzyme A (MNXM1364001) + Reduced electron-transferring flavoprotein (MNXM162270) = (2S)-2-methylbutanoyl-CoA (MNXM1364163) + Electron-transferring flavoprotein (MNXM2228)
Not balanced or not checked.
Compounds:
- 2-methylbut-2-enoyl-coenzyme A (MNXM1364001; chebi:11614), C26H42N7O17P3S, charge 0, SMILES CC=C(C)C(=O)SCCNC(=O)CCNC(=O)[C@H](O)C(C)(C)COP(=O)(O)OP(=O)(O)OC[C@H]1O[C@@H](N2C=NC3=C2N=CN=C3N)[C@H](O)[C@@H]1OP(=O)(O)O
- Reduced electron-transferring flavoprotein (MNXM162270; keggC:C04570)
- (2S)-2-methylbutanoyl-CoA (MNXM1364163; chebi:88166), C26H40N7O17P3S, charge -4, SMILES CC[C@H](C)C(=O)SCCNC(=O)CCNC(=O)[C@H](O)C(C)(C)COP(=O)([O-])OP(=O)([O-])OC[C@H]1O[C@@H](N2C=NC3=C2N=CN=C3N)[C@H](O)[C@@H]1OP(=O)([O-])[O-]
- Electron-transferring flavoprotein (MNXM2228; keggC:C04253)
EC numbers: 1.3.99.12 (Transferred entry: 1.3.8.5)

The same reaction in each source database:
- SABIO-RK 11529: Electron-transferring flavoprotein + (S)-2-Methylbutanoyl-CoA = 2-Methylbut-2-enoyl-CoA + Reduced electron-transferring flavoprotein
